EC 3.5.1.23: ceramidase (BRENDA) (part 9 of 10)
Reaction: a ceramide + H2O = a carboxylate + sphingosine

Protein in Danio rerio: studied in [Yoshimura 2004]; asah2 (Q5W7F1) [Ito 2014]; asah1b (Q6PH71) [Rajput 2019]
Reaction and mechanism in Danio rerio: a ceramide + H2O = a carboxylate + sphingosine (neutral CDase contains a zinc ion in the active site that functions as a catalytic center, and the hydrolysis of the N-acyl linkage in ceramide proceeds through a mechanism that is similar to that described for zinc-dependent carboxypeptidase, reaction mechanism, overview) [Ito 2014]
Natural substrates and products in Danio rerio: ceramide + H2O -> sphingosine + a fatty acid [Rajput 2019]
Substrates and products in Danio rerio: 4-nitrobenzo-2-oxa-1,3-diazole-C12-ceramide + H2O -> 4-nitrobenzo-2-oxa-1,3-diazole-dodecanoic acid + ceramide [Yoshimura 2004]; 12:0-ceramide + H2O -> sphingosine + laurate [Rajput 2019]; the enzyme has autoproteolytic activity [Rajput 2019]
Metals and ions in Danio rerio: Zn2+ (neutral CDase contains a zinc ion in the active site that functions as a catalytic center) [Ito 2014]
Activators (+) in Danio rerio: NP-40 (activates at 0.1% v/v) [Rajput 2019]
Function in Danio rerio: evolution (ceramidases are classified into three distinct groups, acid (Asah1), neutral (Asah2), and alkaline (Asah3) CDases, based on their primary structure and optimum pH. Acid CDase catabolizes ceramide in lysosomes and is found only in vertebrates. In contrast, the distribution of neutral and alkaline CDases is broad, with both being found in species ranging from lower eukaryotes to mammals; however, only neutral CDase is found in prokaryotes, including some pathogenic bacteria. Neutral CDase is thought to have gained a specific domain (mucin box) in the N-terminal region after the vertebrate split, allowing the enzyme to be stably expressed at the plasmamembrane as a type II membrane protein. Molecular evolution of neutral ceramidase acquiring a mucin box, overview) [Ito 2014]; malfunction (knockdown of the zebrafish neutral CDase with an antisense morpholino oligonucleotide led to an increase in the number of zebrafish embryos with severe morphological abnormalities, such as defects in blood circulation, which were possibly caused by abnormal heart formation) [Ito 2014]; enzyme structure-function relationship, homology modeling of the enzymes using Pseudomonas CDase as the template, overview. The enzyme contains a signal/anchor sequence and a mucin box [Ito 2014]
Localisation in Danio rerio: microvillus (of absorptive epithelial cells of the intestine) [Yoshimura 2004]; plasma membrane (type II integral protein with its N-terminal end anchored to the plasma membrane and C-terminal end exposed to the extracellular space) [Yoshimura 2004]; membrane (the neutral ceramidase is membrane-bound, enzyme membrane topology, overview) [Ito 2014]
Source tissue in Danio rerio: brain [Yoshimura 2004]; fin [Yoshimura 2004]; muscle [Yoshimura 2004]; small intestine [Yoshimura 2004]; intestine (a strong signal for neutral CDase is detected in zebrafish intestine at the luminal surface of the villi and microvilli of adsorptive epithelial cells) [Ito 2014]
Post-translational modification in Danio rerio: glycoprotein (eight potential N-glycosylation sites, four potential O-glycosylation sites) [Yoshimura 2004]; glycoprotein (the enzyme contains N-glycan and O-glycan, the intestinal enzyme is glycosylated with complex-type N-glycans and O-glycans) [Ito 2014]; glycoprotein (six N-glycosylation sites at amino acid positions 173, 259, 286, 301, 342, and 348, and a single O-glycosylation site at positions 344 present on the beta-subunit are determined in the zebrafish sequence. The alpha-subunit does not have any putative glycosylation site. The recombinant enzyme is glycosylated at the beta-subunit. Deglycosylation by PNGase F) [Rajput 2019]; proteolytic modification (the zebrafish enzyme is subjected to proteolytic cleavage during maturation, the enzyme has autoproteolytic activity) [Rajput 2019]
Variants in Danio rerio: enzyme knockout, via antisense construct using three different antisense morpholino oligonucleotides (AMOs 1, 2, and 3) that are designed based on sequences at different sites of the 5'-untranslated region, leads to an increase in the number of zebrafish embryos with severe morphological qand cellular abnormalities such as abnormal morphogenesis inhead and tail, pericardiac edema, defect of blood cell circulation, and an increase in apoptotic cells, phenotype, overview [Yoshimura 2004]
Subunits in Danio rerio: x * 110000, glycosylated recombinant enzyme, SDS-PAGE, x * 82500, deglycosylated recombinant enzyme, SDS-PAGE [Yoshimura 2004]; x * 44000, about, sequence calculation, x * 50000, about, recombinant glycosylated enzyme, SDS-PAGE [Rajput 2019]
Molecular weight in Danio rerio: 82500 Da (x * 110000, glycosylated recombinant enzyme, SDS-PAGE, x * 82500, deglycosylated recombinant enzyme, SDS-PAGE) [Yoshimura 2004]; 110000 Da (x * 110000, glycosylated recombinant enzyme, SDS-PAGE, x * 82500, deglycosylated recombinant enzyme, SDS-PAGE) [Yoshimura 2004]
pH optimum in Danio rerio: 7.5 (assay at) [Yoshimura 2004]; 7.5 [Ito 2014]; 4 (assay at, autoproteolytic activity) [Rajput 2019]; 5.6 (assay at, ceramidase activity) [Rajput 2019]
Temperature optimum in Danio rerio: 37 °C (assay at) [Yoshimura 2004, Rajput 2019]
pI in Danio rerio: 5.22 (sequence calculation) [Rajput 2019]
Cloning in Danio rerio: DNA and amino acid sequence determination and analysis, overexpression of C-terminally myc-tagged enzyme in CHOP cells and zebrafish BRF41 cells in endoplasmic reticulum and Golgi apparatus, as well as in plasma membranes [Yoshimura 2004]; DNA and amino acid determination, phylogenetic tree [Ito 2014]; gene asah1b, DNA and amino acid sequence determination and analysis, recombinant overexpression of C-terminally His-tagged enzyme in Pichia pastoris strain GS115, method optimization, overview [Rajput 2019]
Purification in Danio rerio: recombinant C-terminally His-tagged enzyme from Pichia pastoris strain GS115 by nickel affinity chromatography, ultrafiltration, and gel filtration [Rajput 2019]
Names used in Danio rerio: neutral ceramidase [Yoshimura 2004, Ito 2014]; znCD [Yoshimura 2004]; CDase [Ito 2014]; acid ceramidase [Rajput 2019]; asah1b [Rajput 2019]; N-acylsphingosine deacylase [Rajput 2019]

Protein in Arabidopsis thaliana: TOD1 (Q6DBD7) (gene tod1) [Chen 2015]; ACER (Q94IB9) (gene acer-1 or At4G22330) [Wu 2015]; NCER1 (F4HQM3) [Li 2015]
Substrates and products in Arabidopsis thaliana: C12-NBD-Cer + H2O -> NBD-dodecanoic acid + sphingosine [Chen 2015]
Metals and ions in Arabidopsis thaliana: NaCl (at 150 mM NaCl, acer-1 seedlings dramatically loose vitality compared with the wild-type, the amiR-ACER-1 seedlings are the most sensitive to salt, showing obvious differences from the other genotypes after 100 mM NaCl treatment for 12 days) [Wu 2015]
Function in Arabidopsis thaliana: malfunction (enzyme-deficient tod1 mutant pollen tubes have higher turgor than wild-type and show growth retardation both in pistils and in agarose medium. In addition, tod1 mutant guard cells are insensitive to abscisic acid-induced stomatal closure, whereas sphingosine-1-phosphate, a putative downstream component of abscisic acid signalling and product of alkaline ceramidases, promotes closure in both wild-type and tod1, TOD1 is sufficient to rescue pollen tube growth defect. Pollen tube growth defects of tod1-2 are suppressed by the gaut13 mutation, a single-nucleotide substitution in the galacturonosyltransferase13 gene. Phenotypes, overview) [Chen 2015]; physiological function (alkaline ceramidase TOD1 is preferentially expressed in pollen tubes and in silique guard cells, where it is required for turgor pressure regulation, it is a key turgor pressure regulator in plant cells, molecular mechanism. Turgor pressure plays pivotal roles in the growth and movement of walled cells) [Chen 2015]; evolution (phylogenetic analysis of alkaline ceramidases) [Wu 2015]; malfunction (the acer-1 T-DNA insertion mutant has pleiotropic phenotypes, including reduction of leaf size, dwarfing and an irregular wax layer, compared with wild-type plants, higher level of phytoceramides in acer-1 and amiR-ACER-1 plants than in the wild-type, phenotype, overview. Acer-1 mutants and AtACER RNAi lines show increased sensitivity to salt stress, and lines overexpressing AtACER show increased tolerance to salt stress. Reduction of AtACER also increases plant susceptibility to Pseudomonas syringae) [Wu 2015]; metabolism (key biological functions of ceramidases in biotic and abiotic stresses in plants) [Wu 2015]; physiological function (the enzyme is involved in salt tolerance and in disease resistance) [Wu 2015]; evolution the Arabidopsis thaliana ceramidase AtNCER1 is a homologue of human neutral ceramidase Arabidopsis thaliana [Li 2015]
Localisation in Arabidopsis thaliana: Golgi apparatus [Chen 2015]; microsome [Chen 2015]; endoplasmic reticulum (the enzyme localizes predominantly to the endoplasmic reticulum, and partially to the Golgi complex) [Wu 2015]; Golgi apparatus (the enzyme localizes predominantly to the endoplasmic reticulum, and partially to the Golgi complex) [Wu 2015]; subcellular localization study, expression analysis, overview [Wu 2015]; endoplasmic reticulum predominantly [Li 2015]
Source tissue in Arabidopsis thaliana: guard cell (from siliques) [Chen 2015]; enzyme expression analysis [Chen 2015]; pollen (tubes) [Chen 2015]; silique [Chen 2015]; leaf (low in mature leaves) [Wu 2015]; meristem (shoot) [Wu 2015]; tissue localization study, expression analysis, overview [Wu 2015]; pollen [Wu 2015]; root [Wu 2015]; shoot [Wu 2015]
Variants in Arabidopsis thaliana: construction of T-DNA insertion mutants harboring the mutation in exn tod1-1 or tod1-2 [Chen 2015]; construction of an acer-1 T-DNA insertion mutant, the acer-1 allele has a T-DNA insertion in the 50 untranslated region (5'-UTR) of AtACER, phenotype with reduced stature, with smaller, narrower, glossier leaves and smaller flowers than wild-type plants, sphingolipid profiles in acer-1, overview. The AtACER transgene can complement the phenotypes of the acer-1 mutant [Wu 2015]; the Arabidopsis thaliana neutral ceramidase DNA insertion mutant ncer1 has no visible phenotype, but accumulates hydroxyceramides, and shows increased sensitivity to oxidative stress induced by methyl viologen. Plants overexpressing AtNCER1 show increased tolerance to oxidative stress. Neutral ceramidase mutants have increased sensitivity to C2-ceramide induced cell death Arabidopsis thaliana [Li 2015]
Subunits in Arabidopsis thaliana: the enzyme has a transmembrane domain (residues 20-39), and a DUF616 domain (residues 107-409) [Chen 2015]
Temperature optimum in Arabidopsis thaliana: 37 °C (assay at) [Chen 2015]
Cloning in Arabidopsis thaliana: gene tod1, DNA and amino acid sequence determination and analysis, genetic structure, phylogenetic tree [Chen 2015]; gene At4G22330 or acer-1, phylogenetic analysis, recombinant expression of GFP-tagged enzyme in Arabidopsis thaliana [Wu 2015]; gene ncer1, transient expression of GFP-tagged enzyme in Arabidosis thaliana protoplasts in the endoplasmic reticulum, quantitative real-time PCR enzyme expression analysis [Li 2015]
Names used in Arabidopsis thaliana: alkaline ceramidase [Chen 2015, Wu 2015]; TOD1 [Chen 2015]; turgor regulation defect 1 [Chen 2015]; AtACER [Wu 2015]; AtNCER1 [Li 2015]; ncer1 [Li 2015]; neutral ceramidase [Li 2015]

Protein in Nilaparvata lugens: studied in [Coant 2019, Shi 2018]
Substrates and products in Nilaparvata lugens: C12:0-ceramide + H2O -> laurate + sphingosine (preferred substrate) [Coant 2019, Shi 2018]; C16:0-ceramide + H2O -> palmitate + sphingosine (low activity) [Shi 2018]; C20:0-ceramide + H2O -> arachidic acid + sphingosine (low activity) [Shi 2018]; C24:0-ceramide + H2O -> lignoceric acid + sphingosine (low activity) [Shi 2018]; C2:0-ceramide + H2O -> acetate + sphingosine (low activity) [Shi 2018]; C6:0-ceramide + H2O -> hexanoate + sphingosine [Shi 2018]; recombinant NlnCDase shows a broad capacity to hydrolyze different ceramide varieties and has a preference for the short and medium chain ceramide, the substrate preference in descending order is C12-ceramide, C6-ceramide, and C16-ceramide. The enzyme shows low activity for the very-short chain C2-ceramide and the long chain substrates C20-ceramide and C24-ceramide [Shi 2018]
Metals and ions in Nilaparvata lugens: Ca2+ (activates) [Shi 2018]; the enzyme activity is not affected by Mg2+, Mn2+, Ni+, and Zn2+ [Shi 2018]
Activators (+) in Nilaparvata lugens: EDTA [Shi 2018]
Inhibitors (-) in Nilaparvata lugens: Cs+ [Shi 2018]; EGTA [Shi 2018]; Fe2+ [Shi 2018]
Function in Nilaparvata lugens: evolution (distant homologues from nCDase are found in taxa all over evolution reinforcing a crucial role for ceramide) [Coant 2019]; malfunction (the knockdown of this enzyme enhances survival of the female planthopper at high (32°C) or low (22°C) temperature) [Coant 2019]; malfunction (knocking down NlnCDase by RNA interference increases female survival under starvation and temperature stresses) [Shi 2018]; physiological function (neutral ceramidase, NlnCDase, is involved in the stress responses of brown planthopper, Nilaparvata lugens. The NlnCDase level might be elevated in adult reproductive organs to mediate developmental process. NlnCDase might be involved in the stress response) [Shi 2018]
Expression in Nilaparvata lugens: up-regulated (transcripts and activity of the NlnCDase are upregulated under abiotic stresses including starvation, abnormal temperature, and insecticides, and biotic stress of resistant rice varieties) [Shi 2018]
Localisation in Nilaparvata lugens: microsome [Coant 2019]; the enzyme has a putative signal peptide of 25 residues at the N-terminal [Shi 2018]
Source tissue in Nilaparvata lugens: adult [Shi 2018]; egg [Shi 2018]; head [Shi 2018]; leg [Shi 2018]; midgut [Shi 2018]; the NlnCDase has higher transcript level and activity in adults than in eggs and nymphs, and in the reproductive organs (ovaries and spermaries) than in other tissues (i.e. heads, thorax, legs, midguts) [Shi 2018]; nymph [Shi 2018]; ovary [Shi 2018]; semen [Shi 2018]; thorax [Shi 2018]
Variants in Nilaparvata lugens: NlnCDase knockdown by specific RNA interference [Shi 2018]
Subunits in Nilaparvata lugens: x * 80213, sequence calculation [Shi 2018]
pH optimum in Nilaparvata lugens: 6 [Coant 2019]; 6 (recombinant enzyme) [Shi 2018]
pH range in Nilaparvata lugens: NlnCDase enzyme has a broad pH range for its activity [Shi 2018]
Temperature optimum in Nilaparvata lugens: 36 °C (recombinant enzyme) [Shi 2018]
pI in Nilaparvata lugens: 5.85 (sequence calculation) [Shi 2018]
Cloning in Nilaparvata lugens: gene NlnCDase, DNA and amino acid sequence determination and analysis, phylogenetic analysis, recombinant expression of the enzyme in insect High Five cells in microsomes, quantitative enzyme expression analysis [Shi 2018]
Names used in Nilaparvata lugens: nCDase [Coant 2019]; neutral ceramidase [Coant 2019, Shi 2018]; NlnCDase [Shi 2018]

Protein in Saccharomyces cerevisiae: YPC1 (P38298), YDC1 (Q02896) (YPC1 (P38298): gene YPC1; YDC1 (Q02896): gene YDC1) [Ramachandra 2013]
Natural substrates and products in Saccharomyces cerevisiae: N-acylsphingosine + H2O <=> carboxylate + sphingosine (the carboxylate is a fatty acid) [Ramachandra 2013]
Substrates and products in Saccharomyces cerevisiae: N-acylsphingosine + H2O <=> carboxylate + sphingosine (the carboxylate is a fatty acid, Ypc1p can catalyse the reverse reaction, i.e. the condensation of non-esterified fatty acids with phytosphingosine or dihydrosphingosine. The cysteine residues at positions 27 and 219 are required for reverse ceramidase activity) [Ramachandra 2013]; N-acylsphingosine + H2O <=> carboxylate + sphingosine (the carboxylate is a fatty acid. The cysteine residues at positions 27 and 219 are required for reverse ceramidase activity) [Ramachandra 2013]
Inhibitors (-) in Saccharomyces cerevisiae: the reverse ceramidase activity in microsomes can only be blocked by a lysine residuespecific reagent when the reagent has access to Ypc1p from the lumenal side [Ramachandra 2013]
Function in Saccharomyces cerevisiae: evolution (the enzyme belongs to the CREST superfamily) [Ramachandra 2013]; malfunction (overexpression of Ydc1p protein significantly increases the levels of free long-chain bases and long-chain base-phosphates and reduces the biosynthetic flow of long-chain bases towards mature sphingolipids) [Ramachandra 2013]; malfunction (overexpression of Ypc1p protein significantly increases the levels of free long-chain bases and long-chain base-phosphates and reduces the biosynthetic flow of long-chain bases towards mature sphingolipids, whereas deletion of gene YPC1 causes a significant increase in mature sphingolipids) [Ramachandra 2013]; two of the five natural cysteines, Cys27 and Cys219, are essential for enzymatic activity and form a disulfide bridge. Enzyme Ypc1p possesses the Pfam PF05875 ceramidase motif containing seven predicted transmembranes [Ramachandra 2013]
Localisation in Saccharomyces cerevisiae: endoplasmic reticulum [Ramachandra 2013]; endoplasmic reticulum (the N- and C-terminal ends of Ypc1p are oriented towards the lumen and cytosol, respectively, cytosolic or lumenal loops) [Ramachandra 2013]; membrane (enzyme membrane topology, overview) [Ramachandra 2013]; microsome [Ramachandra 2013]
Variants in Saccharomyces cerevisiae: G124C (site-directed mutagenesis) [Ramachandra 2013]; G235C (site-directed mutagenesis) [Ramachandra 2013]; K157C (site-directed mutagenesis) [Ramachandra 2013]; K67C (site-directed mutagenesis) [Ramachandra 2013]; K91C (site-directed mutagenesis) [Ramachandra 2013]; L65C (site-directed mutagenesis) [Ramachandra 2013]; comparison of membrane topology of wild-type and mutant enzymes, overview [Ramachandra 2013]; N123C (site-directed mutagenesis) [Ramachandra 2013]; N158C (site-directed mutagenesis) [Ramachandra 2013]; R93C (site-directed mutagenesis) [Ramachandra 2013]; S197C (site-directed mutagenesis) [Ramachandra 2013]; S293C (site-directed mutagenesis) [Ramachandra 2013]; S297C (site-directed mutagenesis) [Ramachandra 2013]; T181C (site-directed mutagenesis) [Ramachandra 2013]; T98C (site-directed mutagenesis) [Ramachandra 2013]; V185C (site-directed mutagenesis) [Ramachandra 2013]; V236C (site-directed mutagenesis) [Ramachandra 2013]; Y182C (site-directed mutagenesis) [Ramachandra 2013]; Y184C (site-directed mutagenesis) [Ramachandra 2013]
pH optimum in Saccharomyces cerevisiae: 7.4 (assay at) [Ramachandra 2013]
Temperature optimum in Saccharomyces cerevisiae: 30 °C (assay at) [Ramachandra 2013]
Cloning in Saccharomyces cerevisiae: gene YPC, recombinant expression of HA7-tagged enzyme [Ramachandra 2013]
Names used in Saccharomyces cerevisiae: alkaline ceramidase [Ramachandra 2013]; Ydc1p [Ramachandra 2013]; yeast dihydroceramidase 1 [Ramachandra 2013]; yeast phyto-ceramidase 1 [Ramachandra 2013]; Ypc1p [Ramachandra 2013]

Protein in Camelus dromedarius: studied in [Chathoth 2013]
Substrates and products in Camelus dromedarius: C12-NBD-Cer + H2O <=> NBD-dodecanoic acid + D-erythro-sphingosine (the enzyme catalyzes also the reverse reaction of ceramide synthesis) [Chathoth 2013]; N-hexanoyl-D-erythro-sphingosine + H2O -> hexanoate + D-erythro-sphingosine [Chathoth 2013]; N-lauroyl-D-erythro-sphingosine + H2O <=> laurate + D-erythro-sphingosine (the enzyme catalyzes also the reverse reaction of ceramide synthesis) [Chathoth 2013]; N-lignoceroyl-D-erythro-sphingosine + H2O -> lignocerate + D-erythro-sphingosine (low activity) [Chathoth 2013]; N-myristoyl-D-erythro-sphingosine + H2O -> myristate + D-erythro-sphingosine (best substrate) [Chathoth 2013]; N-palmitoyl-D-erythro-sphingosine + H2O -> palmitate + D-erythro-sphingosine [Chathoth 2013]; N-stearoyl-D-erythro-sphingosine + H2O -> stearate + D-erythro-sphingosine [Chathoth 2013]
Metals and ions in Camelus dromedarius: Ca2+ (activates) [Chathoth 2013]
Inhibitors (-) in Camelus dromedarius: ADP [Chathoth 2013]; Cu2+ [Chathoth 2013]; cysteine [Chathoth 2013]; GSH [Chathoth 2013]; GSSG [Chathoth 2013]; N-acetylcysteine [Chathoth 2013]; phosphatidic acid (complete inhibition) [Chathoth 2013]; phosphatidylcholine (complete inhibition) [Chathoth 2013]; phosphatidylserine (complete inhibition) [Chathoth 2013]; TMP [Chathoth 2013]; UMP [Chathoth 2013]; Zn2+ [Chathoth 2013]
KM in Camelus dromedarius: Michaelis-Menten kinetics [Chathoth 2013]; 0.0498 mM for C12-NBD-Cer (pH 7.5, 37°C) [Chathoth 2013]
Specific activity in Camelus dromedarius: 230.6 µmol/min/mg (purified enzyme, pH 7.5, 37°C) [Chathoth 2013]
Localisation in Camelus dromedarius: membrane (membrane-bound) [Chathoth 2013]
Source tissue in Camelus dromedarius: brain [Chathoth 2013]
Post-translational modification in Camelus dromedarius: glycoprotein (deeglycosylation by glycosidase F treatment) [Chathoth 2013]
Subunits in Camelus dromedarius: x * 100000, about, glycosylated enzyme, SDS-PAGE, x * 80000, about, deglycosylated enzyme, SDS-PAGE [Chathoth 2013]
Molecular weight in Camelus dromedarius: 80000 Da (x * 100000, about, glycosylated enzyme, SDS-PAGE, x * 80000, about, deglycosylated enzyme, SDS-PAGE) [Chathoth 2013]; 100000 Da (x * 100000, about, glycosylated enzyme, SDS-PAGE, x * 80000, about, deglycosylated enzyme, SDS-PAGE) [Chathoth 2013]
pH optimum in Camelus dromedarius: 7 [Chathoth 2013]
pH range in Camelus dromedarius: 4-10 (activity range, high activity at pH 6.0-8.0, profile overview) [Chathoth 2013]
Temperature optimum in Camelus dromedarius: 37 °C (assay at) [Chathoth 2013]
Purification in Camelus dromedarius: native enzyme 2147.1fold from brain to homogeneity by anion exchange and hydrophobic interaction chromtography, gel filtration, and another step of anion exchange chromatography [Chathoth 2013]
Names used in Camelus dromedarius: CBCDase [Chathoth 2013]; nCDase [Chathoth 2013]; neutral ceramidase [Chathoth 2013]

Protein in Mycobacterium tuberculosis: studied in [Okino 2010, Ito 2014]
Reaction and mechanism in Mycobacterium tuberculosis: a ceramide + H2O = a carboxylate + sphingosine (neutral CDase contains a zinc ion in the active site that functions as a catalytic center, and the hydrolysis of the N-acyl linkage in ceramide proceeds through a mechanism that is similar to that described for zinc-dependent carboxypeptidase, reaction mechanism, overview) [Ito 2014]
Natural substrates and products in Mycobacterium tuberculosis: ceramide + H2O <=> sphingosine + fatty acid [Okino 2010]
Substrates and products in Mycobacterium tuberculosis: ceramide + H2O <=> sphingosine + fatty acid (the recombinant enzyme shows a broad subsrate specificity with ceramides, it shows good activity with ceramides containing C6-C24 fatty acids, and preference of ceramides with monounsaturated fatty acids than saturated fatty acids, overview) [Okino 2010]; N-dodecanoyl-7-nitrobenz-2-oxa-1,3,4-diazole-D-erythro-dihydrosphingosine + H2O <=> 12-[(7-nitro-2,1,3-benzoxadiazol-4-yl)amino]dodecanoate + D-erythro-dihydrosphingosine [Okino 2010]; N-dodecanoyl-7-nitrobenz-2-oxa-1,3,4-diazole-D-erythro-phytosphingosine + H2O <=> 12-[(7-nitro-2,1,3-benzoxadiazol-4-yl)amino]dodecanate + D-erythro-phytosphingosine [Okino 2010]; N-dodecanoyl-7-nitrobenz-2-oxa-1,3,4-diazole-D-erythro-sphingosine + H2O <=> 12-[(7-nitro-2,1,3-benzoxadiazol-4-yl)amino]dodecanate + D-erythro-sphingosine (i.e. C12-NBD-Cer) [Okino 2010]
Metals and ions in Mycobacterium tuberculosis: Zn2+ (neutral CDase contains a zinc ion in the active site that functions as a catalytic center) [Ito 2014]
Activators (+) in Mycobacterium tuberculosis: EDTA [Okino 2010]; EGTA [Okino 2010]; sodium taurodeoxycholate (activates the recombinant enzyme about 2fold, optimally at 1%) [Okino 2010]; Triton X-100 (activates the recombinant enzyme about 2fold, optimally at 0.05%) [Okino 2010]
Inhibitors (-) in Mycobacterium tuberculosis: Ca2+ [Okino 2010]; Co2+ [Okino 2010]; Cu2+ [Okino 2010]; Mg2+ [Okino 2010]; Mn2+ [Okino 2010]; Ni2+ [Okino 2010]; Zn2+ [Okino 2010]
KM in Mycobacterium tuberculosis: Michaelis-Menten kinetics of hydrolysis, overview [Okino 2010]; 0.0987 mM for N-dodecanoyl-7-nitrobenz-2-oxa-1,3,4-diazole-D-erythro-sphingosine (pH 8.0, 37°C) [Okino 2010]
Function in Mycobacterium tuberculosis: evolution (ceramidases are classified into three distinct groups, acid (Asah1), neutral (Asah2), and alkaline (Asah3) CDases, based on their primary structure and optimum pH. Acid CDase catabolizes ceramide in lysosomes and is found only in vertebrates. In contrast, the distribution of neutral and alkaline CDases is broad, with both being found in species ranging from lower eukaryotes to mammals; however, only neutral CDase is found in prokaryotes, including some pathogenic bacteria. Neutral CDase is thought to have gained a specific domain (mucin box) in the N-terminal region after the vertebrate split, allowing the enzyme to be stably expressed at the plasmamembrane as a type II membrane protein. Molecular evolution of neutral ceramidase acquiring a mucin box, overview) [Ito 2014]; enzyme structure-function relationship, overview. The enzyme contains no signal/anchor sequence and no mucin box [Ito 2014]
Localisation in Mycobacterium tuberculosis: extracellular (the neutral ceramidase is secreted) [Ito 2014]
Subunits in Mycobacterium tuberculosis: x * 71000, recombinant enzyme, SDS-PAGE [Okino 2010]
Molecular weight in Mycobacterium tuberculosis: 71000 Da (x * 71000, recombinant enzyme, SDS-PAGE) [Okino 2010]
pH optimum in Mycobacterium tuberculosis: 8-9 (recombinant enzyme, forward reaction) [Okino 2010]; 8-9 [Ito 2014]
pH range in Mycobacterium tuberculosis: 4-10 (activity range, recombinant enzyme, forward reaction, profile overview) [Okino 2010]
Temperature optimum in Mycobacterium tuberculosis: 37 °C (assay at) [Okino 2010]
Cloning in Mycobacterium tuberculosis: expression of His6-tagged CDase in Escherichia coli strain BL21(DE3) [Okino 2010]; DNA and amino acid determination, phylogenetic tree [Ito 2014]
Purification in Mycobacterium tuberculosis: recombinant His-tagged CDase from Escherichia coli strain BL21(DE3) by nickel affinity chromatography and gel filtration [Okino 2010]
Names used in Mycobacterium tuberculosis: CDase [Okino 2010, Ito 2014]; neutral ceramidase [Okino 2010, Ito 2014]

Protein in Tribolium castaneum: red flour beetle [Zhou 2011]; studied in [Ito 2014]
Reaction and mechanism in Tribolium castaneum: a ceramide + H2O = a carboxylate + sphingosine (neutral CDase contains a zinc ion in the active site that functions as a catalytic center, and the hydrolysis of the N-acyl linkage in ceramide proceeds through a mechanism that is similar to that described for zinc-dependent carboxypeptidase, reaction mechanism, overview) [Ito 2014]
Substrates and products in Tribolium castaneum: the enzyme prefers medium-chain or long chain ceramides over short-chain ceramides as substrates [Zhou 2011]; N-caproylsphingosine + H2O -> caproate + sphingosine (about 25% activity compared to N-oleoylsphingosine) [Zhou 2011]; N-lauroylsphingosine + H2O -> laurate + sphingosine (about 95% activity compared to N-oleoylsphingosine) [Zhou 2011]; N-nervonoylsphingosine + H2O -> nervonate + sphingosine (about 80% activity compared to N-oleoylsphingosine) [Zhou 2011]; N-oleoylsphingosine + H2O -> oleate + sphingosine (100% activity) [Zhou 2011]; N-palmitoylsphingosine + H2O -> palmitate + sphingosine (about 65% activity compared to N-oleoylsphingosine) [Zhou 2011]
Metals and ions in Tribolium castaneum: Zn2+ (neutral CDase contains a zinc ion in the active site that functions as a catalytic center) [Ito 2014]
Inhibitors (-) in Tribolium castaneum: Ca2+ (about 70% residual activity at 5 mM) [Zhou 2011]; Fe2+ (about 50% residual activity at 5 mM) [Zhou 2011]; Mg2+ (about 72% residual activity at 5 mM) [Zhou 2011]; Mn2+ (about 90% residual activity at 5 mM) [Zhou 2011]; Zn2+ (about 87% residual activity at 5 mM) [Zhou 2011]
IC50 in Tribolium castaneum: 5 mM for Fe2+ (pH and temperature not specified in the publication) [Zhou 2011]
Function in Tribolium castaneum: evolution (ceramidases are classified into three distinct groups, acid (Asah1), neutral (Asah2), and alkaline (Asah3) CDases, based on their primary structure and optimum pH. Acid CDase catabolizes ceramide in lysosomes and is found only in vertebrates. In contrast, the distribution of neutral and alkaline CDases is broad, with both being found in species ranging from lower eukaryotes to mammals; however, only neutral CDase is found in prokaryotes, including some pathogenic bacteria. Neutral CDase is thought to have gained a specific domain (mucin box) in the N-terminal region after the vertebrate split, allowing the enzyme to be stably expressed at the plasmamembrane as a type II membrane protein. Molecular evolution of neutral ceramidase acquiring a mucin box, overview) [Ito 2014]; enzyme structure-function relationship, overview. The enzyme contains a signal/anchor sequence but no mucin box [Ito 2014]
Expression in Tribolium castaneum: up-regulated (mRNA levels are higher in the adult stage than in pre-adult stages) [Zhou 2011]
Localisation in Tribolium castaneum: plasma membrane [Zhou 2011]
Source tissue in Tribolium castaneum: head [Zhou 2011]; midgut [Zhou 2011]; ovary (highest expression in females) [Zhou 2011]; spermary (highest expression in males) [Zhou 2011]; thorax [Zhou 2011]
pH optimum in Tribolium castaneum: 5-12 [Ito 2014]
pH range in Tribolium castaneum: 5-12 [Zhou 2011]
Temperature optimum in Tribolium castaneum: 37 °C (around 37°C) [Zhou 2011]
Cloning in Tribolium castaneum: expressed in Tn5B-1-4 cells (High Five cells) [Zhou 2011]; DNA and amino acid determination, phylogenetic tree [Ito 2014]
Names used in Tribolium castaneum: neutral ceramidase [Zhou 2011, Ito 2014]; Tncer [Zhou 2011]; CDase [Ito 2014]

References:
[Yoshimura 2004] Yoshimura, Y.; Tani, M.; Okino, N.; Iida, H.; Ito, M. Molecular cloning and functional analysis of zebrafish neutral ceramidase (2004), J. Biol. Chem., 279, 44012-44022.
[Okino 2010] Okino, N.; Ikeda, R.; Ito, M. Expression, purification, and characterization of a recombinant neutral ceramidase from Mycobacterium tuberculosis (2010), Biosci. Biotechnol. Biochem., 74, 316-321.
[Zhou 2011] Zhou, Y.; Lin, X.W.; Yang, Q.; Zhang, Y.R.; Yuan, J.Q.; Lin, X.D.; Xu, R.; Cheng, J.; Mao, C.; Zhu, Z.R. Molecular cloning and characterization of neutral ceramidase homologue from the red flour beetle, Tribolium castaneum (2011), Biochimie, 93, 1124-1131.
[Ramachandra 2013] Ramachandra, N.; Conzelmann, A. Membrane topology of yeast alkaline ceramidase YPC1 (2013), Biochem. J., 452, 585-594.
[Ito 2014] Ito, M.; Okino, N.; Tani, M. New insight into the structure, reaction mechanism, and biological functions of neutral ceramidase (2014), Biochim. Biophys. Acta, 1841, 682-691.
[Chathoth 2013] Chathoth, S.; Thayyullathil, F.; Galadari, A.; Patel, M.; Galadari, S. Purification and biochemical characterization of membrane-bound neutral ceramidase from camel brain (Camelus dromedarius) (2013), Int. J. Biochem. Mol. Biol., 4, 54-66.
[Chen 2015] Chen, L.Y.; Shi, D.Q.; Zhang, W.J.; Tang, Z.S.; Liu, J.; Yang, W.C. The Arabidopsis alkaline ceramidase TOD1 is a key turgor pressure regulator in plant cells (2015), Nat. Commun., 6, 6030.
[Wu 2015] Wu, J.X.; Li, J.; Liu, Z.; Yin, J.; Chang, Z.Y.; Rong, C.; Wu, J.L.; Bi, F.C.; Yao, N. The Arabidopsis ceramidase AtACER functions in disease resistance and salt tolerance (2015), Plant J., 81, 767-780.
[Coant 2019] Coant, N.; Hannun, Y.A. Neutral ceramidase advances in mechanisms, cell regulation, and roles in cancer (2019), Adv. Biol. Regul., 71, 141-146 .
[Li 2015] Li, J.; Bi, F.C.; Yin, J.; Wu, J.X.; Rong, C.; Wu, J.L.; Yao, N. An Arabidopsis neutral ceramidase mutant ncer1 accumulates hydroxyceramides and is sensitive to oxidative stress (2015), Front. Plant Sci., 6, 460 .
[Rajput 2019] Rajput, V.B.; Karthikeyan, M.; Ramasamy, S. Zebrafish acid ceramidase expression in Pichia pastoris GS115 and biochemical characterization (2019), Int. J. Biol. Macromol., 122, 587-593 .
[Shi 2018] Shi, X.X.; Huang, Y.J.; Begum, M.A.; Zhu, M.F.; Li, F.Q.; Zhang, M.J.; Zhou, W.W.; Mao, C.; Zhu, Z.R. A neutral ceramidase, NlnCDase, is involved in the stress responses of brown planthopper, Nilaparvata lugens (Stal) (2018), Sci. Rep., 8, 1130 .